# GTF2IRD2B
Organism: Homo sapiens
Identifier: Q6EKJ0
Protein name: General transcription factor II-I repeat domain-containing protein 2B

Regulation collected from pathway and interaction resources:
1. AR (Androgen receptor) regulates transcription of GTF2IRD2B [HTRIdb; PMID 20610535]

Intercellular roles and location: intracellular